Aldh7a1, aldehyde dehydrogenase 7 family, member A1 (Rattus norvegicus)
============================================================

Lipid-related gene in the LIPID MAPS Proteome Database (LMP013073). Gene ID 291450. UniProt Q64057.

Synonyms: antiquitin;
Alternate names: alpha-aminoadipic semialdehyde dehydrogenase; antiquitin-1; P6c dehydrogenase; alpha-AASA dehydrogenase; betaine aldehyde dehydrogenase; aldehyde dehydrogenase family 7 member A1; aldehyde dehydrogenase family 7, member A1; delta1-piperideine-6-carboxylate dehydrogenase; delta1-piperideine-6-carboxylate dehydrogenease;
Map Location: 18q12.1
EC Number: 1.2.1.31
Catalytic Activity: (S)-2-amino-6-oxohexanoate + NAD(P)(+) + H(2)O = L-2-aminoadipate + NAD(P)H.
Catalytic Activity: An aldehyde + NAD(+) + H(2)O = a carboxylate + NADH.
Catalytic Activity: Betaine aldehyde + NAD(+) + H(2)O = betaine + NADH.
Function: Multifunctional enzyme mediating important protective effects. Metabolizes betaine aldehyde to betaine, an important cellular osmolyte and methyl donor. Protects cells from oxidative stress by metabolizing a number of lipid peroxidation-derived aldehydes. Involved in lysine catabolism (By similarity)
Pathway: Amine and polyamine biosynthesis; betaine biosynthesis via choline pathway; betaine from betaine aldehyde: step 1/1.
Similarity: Belongs to the aldehyde dehydrogenase family
Subcellular Location: Nucleus . Cytoplasm, cytosol {ECO:0000250}. Mitochondrion .
Subunit: Homotetramer
Tissue Specificity: Abundant in kidney, liver, cochlea and outer hair cells but not inner hair cells or vestibular type I hair cells. Very low levels in lung, brain, intestine and pancreas
KEGG pathways: Arginine and proline metabolism; Ascorbate and aldarate metabolism; Biosynthesis of amino acids; Fatty acid degradation; GABA biosynthesis, eukaryotes, putrescine => GABA; Glycerolipid metabolism; Glycine, serine and threonine metabolism; Glycolysis / Gluconeogenesis; Histidine metabolism; Lysine biosynthesis; Lysine degradation; Lysine degradation, lysine => saccharopine => acetoacetyl-CoA; Metabolic pathways; Pyruvate metabolism; Tryptophan metabolism; Valine, leucine and isoleucine degradation; beta-Alanine metabolism
Reactome pathways: Lysine catabolism; Metabolism; Metabolism of amino acids and derivatives
GO function: L-aminoadipate-semialdehyde dehydrogenase activity (IEA); betaine-aldehyde dehydrogenase activity (IEA)
GO process: glycine betaine biosynthetic process from choline (IEA)
GO component: extracellular vesicular exosome (IEA); mitochondrion (IEA); nucleus (IEA)
Domains: Aldehyde dehydrogenase N-terminal domain; Aldehyde dehydrogenase domain; Aldehyde dehydrogenase, C-terminal; Aldehyde dehydrogenase, glutamic acid active site; Aldehyde/histidinol dehydrogenase